# Csnk2a2

Organism: Mus musculus
Source: iPTMnet
Note: the organism is that of the substrates

Substrates (phosphorylation sites) (5):
- Cdh1 (cadherin 1): S840 (SIGNOR); S853 (SIGNOR); S855 (SIGNOR); PMID 10671552
- Egr1 (early growth response 1): S348 (SIGNOR); S376 (SIGNOR); T361 (SIGNOR); T389 (SIGNOR); T516 (SIGNOR); PMID 8662759
- Hoxb7 (homeobox B7): S133 (SIGNOR); T204 (SIGNOR); PMID 11290787
- Klf1 (Kruppel-like transcription factor 1 (erythroid)): T23 (SIGNOR); PMID 9722526
- Vtn (vitronectin): T69 (SIGNOR); PMID 9733784
